Reaction class: C1z-C2y:O2x-*:C1a+C1z+C5x-C1a+C2y+C5x; C1z-C2y:O2x-*:C1z+C5x+R-C2y+C5x+R
KEGG reaction class RC00970 (atom-type changes at the reaction centre, the different atoms and the matched atoms)

Substrate-product pairs
- Vitamin K / Vitamin K epoxide

Reactions
- Vitamin K + Oxidized dithiothreitol + H2O <=> Vitamin K epoxide + Dithiothreitol (R03645)

Orthologs
- vitamin-K-epoxide reductase (warfarin-sensitive) [EC:1.17.4.4] (K05357)
